a 1-acyl-sn-glycero-3-phospho-(1D-myo-inositol) + (9Z)-octadecenoyl-CoA = a 1-acyl-2-(9Z-octadecenoyl)-sn-glycero-3-phospho-(1D-myo-inositol) + CoA
Rhea reaction RHEA:37623

Left side:
- a 1-acyl-sn-glycero-3-phospho-(1D-myo-inositol) [1-acyl-sn-glycero-3-phospho-1D-myo-inositol(1−)]: CHEBI:64771; formula C10H17O12PR, charge -1; SMILES *C(=O)OC[C@@H](O)COP(=O)([O-])O[C@@H]1[C@H](O)[C@H](O)[C@@H](O)[C@H](O)[C@H]1O
- (9Z)-octadecenoyl-CoA [oleoyl-CoA(4−)]: CHEBI:57387; formula C39H64N7O17P3S, charge -4; SMILES CCCCCCCC/C=C\CCCCCCCC(=O)SCCNC(=O)CCNC(=O)[C@H](O)C(C)(C)COP(=O)([O-])OP(=O)([O-])OC[C@H]1O[C@@H](n2cnc3c(N)ncnc32)[C@H](O)[C@@H]1OP(=O)([O-])[O-]
Right side:
- a 1-acyl-2-(9Z-octadecenoyl)-sn-glycero-3-phospho-(1D-myo-inositol) [1-acyl-2-oleoyl-sn-glycero-3-phospho-1D-myo-inositol(1−)]: CHEBI:75116; formula C28H49O13PR, charge -1; SMILES *C(=O)OC[C@H](COP(=O)([O-])O[C@@H]1[C@H](O)[C@H](O)[C@@H](O)[C@H](O)[C@H]1O)OC(=O)CCCCCCC/C=C\CCCCCCCC
- CoA [coenzyme A(4−)]: CHEBI:57287; formula C21H32N7O16P3S, charge -4; SMILES CC(C)(COP(=O)([O-])OP(=O)([O-])OC[C@H]1O[C@@H](n2cnc3c(N)ncnc32)[C@H](O)[C@@H]1OP(=O)([O-])[O-])[C@@H](O)C(=O)NCCC(=O)NCCS
Reaction SMILES (left to right): *C(=O)OC[C@@H](O)COP(=O)([O-])O[C@@H]1[C@H](O)[C@H](O)[C@@H](O)[C@H](O)[C@H]1O.CCCCCCCC/C=C\CCCCCCCC(=O)SCCNC(=O)CCNC(=O)[C@H](O)C(C)(C)COP(=O)([O-])OP(=O)([O-])OC[C@H]1O[C@@H](N2C=NC3=C2N=CN=C3N)[C@H](O)[C@@H]1OP(=O)([O-])[O-]>>*C(=O)OC[C@H](COP(=O)([O-])O[C@@H]1[C@H](O)[C@H](O)[C@@H](O)[C@H](O)[C@H]1O)OC(=O)CCCCCCC/C=C\CCCCCCCC.CC(C)(COP(=O)([O-])OP(=O)([O-])OC[C@H]1O[C@@H](N2C=NC3=C2N=CN=C3N)[C@H](O)[C@@H]1OP(=O)([O-])[O-])[C@@H](O)C(=O)NCCC(=O)NCCS
Status: approved, chemically balanced.
Specific form of: a 1-acyl-sn-glycero-3-phospho-(1D-myo-inositol) + an acyl-CoA = a 1,2-diacyl-sn-glycero-3-phospho-(1D-myo-inositol) + CoA (RHEA:33195)
General form of 1 reaction(s):
- 1-hexadecanoyl-sn-glycero-3-phospho-(1D-myo-inositol) + (9Z)-octadecenoyl-CoA = 1-hexadecanoyl-2-(9Z-octadecenoyl)-sn-glycero-3-phospho-(1D-myo-inositol) + CoA (RHEA:35879)

Enzymes curated in Swiss-Prot (6 proteins, 5 organisms):
- Homo sapiens (Human): LCLAT1, Lysocardiolipin acyltransferase 1 (Q6UWP7; physiological direction left-to-right; experimental; PMID:19075029)
- Saccharomyces cerevisiae (strain ATCC 204508 / S288c) (Baker's yeast): SLC1, 1-acyl-sn-glycerol-3-phosphate acyltransferase (P33333; physiological direction left-to-right; experimental; PMID:17675291); ALE1, Lysophospholipid acyltransferase (Q08548; physiological direction left-to-right; experimental; PMID:17726007)
- Danio rerio (Zebrafish) (Brachydanio rerio): lclat1, Lysocardiolipin acyltransferase 1 (Q6NYV8; physiological direction left-to-right; by similarity)
- Gallus gallus (Chicken): LCLAT1, Lysocardiolipin acyltransferase 1 (Q5F3X0; physiological direction left-to-right; by similarity)
- Mus musculus (Mouse): Lclat1, Lysocardiolipin acyltransferase 1 (Q3UN02; physiological direction left-to-right; by similarity)

Literature: PMID:19075029, PMID:17726007, PMID:17675291
